Organism: Rhodopirellula baltica (strain DSM 10527 / NCIMB 13988 / SH1)

Sub-pathway: AMP from ADP
Step 1 of 1: Adenylate kinase, gene adk (RB7867), UniProt Q7UN00, EC 2.7.4.3
  AMP + ATP = 2 ADP [RHEA:12973]
  Location: Cytoplasm
  Evidence for the pathway: by sequence model

Sub-pathway: AMP from adenine
Step 1 of 1: Adenine phosphoribosyltransferase, gene apt (RB5847), UniProt Q7UR74, EC 2.4.2.7
  AMP + diphosphate = 5-phospho-alpha-D-ribose 1-diphosphate + adenine [RHEA:16609]
  Location: Cytoplasm
  Function: Catalyzes a salvage reaction resulting in the formation of AMP, that is energically less costly than de novo synthesis.
  Evidence for the pathway: by sequence model

Pathway: AMP biosynthesis via salvage pathway (purine metabolism) in Rhodopirellula baltica (strain DSM 10527 / NCIMB 13988 / SH1).
